MNXR190826: Carboxylesterase (cocaine) (er)

Reaction: ecgonine methyl ester + H(+) + benzoate = cocaine + H2O
Mass and charge balanced.
EC numbers: 3.1.1.1 (carboxylesterase); 3.1.1.84 (cocaine esterase)

The same reaction in each source database:
- BiGG COKECBESr (Carboxylesterase (cocaine) (er)): H+ + Benzoate + Ecgonine methyl ester = H2O H2O + Cocaine
- BiGG HMR_8643 (Carboxylesterase): H+ + Benzoate + Ecgonine methyl ester = H2O H2O + Cocaine
- KEGG R06728 (cocaine benzoylhydrolase): Cocaine + H2O <=> Ecgonine methyl ester + Benzoate
- MetaCyc RXN-11192: cocaine + H2O => H+ + ecgonine methyl ester + benzoate
- Rhea 27506: cocaine + H2O = ecgonine methyl ester + benzoate + H(+)
- ModelSEED rxn04559 (cocaine benzoylhydrolase; CocE; R06728; cocaine esterase; hCE-2; hCE2; human carboxylesterase 2): H2O + Cocaine = H+ + Benzoate + Methyl ecgonine
- VMH COKECBESr: Water + cocaine(1+) => h + benzoate + ecgoninium methyl ester(1+)
- VMH HMR_8643: Water + cocaine(1+) => h + benzoate + ecgoninium methyl ester(1+)
